Regulated entity: TM4SF1
Type: protein
Organism: Homo sapiens
Identifier: P30408
Protein name: Transmembrane 4 L6 family member 1

Curated causal relations that act on it:
- DDR1 (Epithelial discoidin domain-containing receptor 1) up-regulates the activity of TM4SF1 by binding.
  Evidence (PMID 30187813): Gao et al have demonstrated that in metastatic breast cancer cell, DDR1 interacts with cell surface Transmembrane 4 L Six Family Member 1 (TM4SF1) and regulates tumor dormancy and reactivation [3]. The interaction between DDR1 and TM4SF1 is collagen dependent and control Protein Kinase C Alpha (PKCa) mediated downstream JAK-STAT signaling pathway [3] (Figure 3). Interestingly the data also showed that TM4SF1 failed to interact with DDR2.